tofacitinib
Rattus norvegicus, Comparative Toxicogenomics Database, MeSH C479163

Tofacitinib results in decreased expression of mRNA:
- Cxcl10, Il1b, Il6, Sele, Selp, Tnfsf11 (PMID 22899318)

Interactions in context:
- tofacitinib results in decreased expression of and results in decreased secretion of IL6 protein (PMID 22899318)
- tofacitinib inhibits the reaction [PRL protein results in increased expression of LHCGR mRNA] (PMID 27708194)
- tofacitinib inhibits the reaction [PRL protein results in increased phosphorylation of STAT5A protein] (PMID 27708194)
- tofacitinib inhibits the reaction [PRL protein results in increased phosphorylation of STAT5B protein] (PMID 27708194)
- tofacitinib results in decreased expression of and results in decreased secretion of TNFSF11 protein (PMID 22899318)

Effects on cell and tissue processes:
- tofacitinib results in decreased bone resorption, in Osteoclasts (PMID 22899318)
- tofacitinib results in decreased prolactin signaling pathway, in Leydig Cells (PMID 27708194)
- [CYP3A4 protein results in increased xenobiotic metabolic process] which results in increased abundance of tofacitinib metabolite, in Microsomes, Liver (PMID 36773832)
